N-Desmethyltamoxifen (cpd16360) in ModelSEED biochemistry

formula C25H28NO, charge 1, mass 358.0; SMILES CC/C(=C(\c1ccccc1)c1ccc(OCC[NH2+]C)cc1)c1ccccc1; InChIKey NYDCDZSEEAUOHN-IZHYLOQSSA-O

KEGG C16546

Formed in:
- Tamoxifen => N-Desmethyltamoxifen (rxn11796, EC 1.14.14.1)
Consumed in:
- NADPH + O2 + H+ + N-Desmethyltamoxifen => H2O + NADP + Endoxifen (rxn11798, EC 1.14.14.1)
- N-Desmethyltamoxifen <=> N,N-Didesmethyltamoxifen (rxn11800, EC 1.14.14.1)
- NADPH + O2 + H+ + N-Desmethyltamoxifen => H2O + NADP + alpha-Hydroxy-N-desmethyltamoxifen (rxn11802, EC 1.14.14.1)